Automatic matches of the figure's words to Homo sapiens gene names (unchecked): NDUFA13, EGFR, CYP3A4

Caption: Mechanisms of sorafenib resistance. Sorafenib as an anticancer drug is transported into the cell through SLC proteins (e.g., OCT1). Inside the cell, the drug is broken-down via phase 1 cytochrome P450 3A4 (CYP3A4) and phase 2 UDP glucuronosyltransferase 1A9 (UGT1A9) mediated metabolism to form the M1-M8 metabolites []. Sorafenib glucuronide (SG) is excreted out of the cell by a process mediated by ABC transporters. Aberrations in the expression of SLC proteins and ABC transporters, as well as genetic polymorphisms in metabolizing enzymes can control intracellular concentration, subsequently influencing drug efficacy. Sorafenib is a drug designed to target multiple tyrosine kinase inhibitors such as VEGF, PDGF, and EGF that activate downstream signaling pathways such as the Ras/Raf/MEK/ERK pathway. Overexpressed drug targets and perpetually activated signaling pathways will promote cell proliferation and survival, therefore promoting chemoresistance. Cellular processes such as DNA repair, apoptosis, and autophagy can redirect their effect to promote cell proliferation and survival rather than cell death.
Paper: Sorafenib Resistance in Hepatocellular Carcinoma: The Relevance of Genetic Heterogeneity. Loraine Kay D. Cabral, et al. Cancers (Basel). 2020 Jun;12(6):1576. PMC7352671, F2
Pathway figure: Sorafenib resistance
